Compound: Toxol
KEGG compound C08979

Properties:
  Formula: C13H14O3
  Exact mass: 218.0943
  Mol weight: 218.25

Cross-references:
  CAS: 26296-56-0
  PubChem: 11171
  ChEBI: 9645
  KNApSAcK: C00002410
  NIKKAJI: J17.054B
